Kinetic measurements of one enzymatic reaction
Bifidobacterium bifidum: endo-alpha-N-acetylgalactosaminidase (EC 3.2.1.97), nagBb (G5ELM1). Source: α-N-acetylgalactosaminidase from infant-associated bifidobacteria belonging to novel glycoside hydrolase family 129 is implicated in alternative mucin degradation pathway (PMID 22090027).
  - forward direction
  values for wildtype C-terminal His6-tagged, 37.0 °C: kcat/Km(p-Nitrophenyl-N-acetylgalactosamine) 2350 M^-1 s^-1

Reaction: H2O + p-Nitrophenyl-N-acetylgalactosamine <-> N-Acetylgalactosamine + p-Nitrophenol (SABIO-RK)